Data on one enzyme class from the literature (BRENDA) (part 1 of 36)
Reaction: 2 superoxide + 2 H+ = O2 + H2O2

Enzyme: EC 1.15.1.1: superoxide dismutase.
Class: Oxidoreductases > Acting on superoxide as acceptor > Acting on superoxide as acceptor (only sub-subclass identified to date)
Synonyms: APE0743, ASAC_0498, cambialistic superoxide dismutase, cMnSOD, copper, zinc superoxide dismutase, copper-zinc superoxide dismutase, copper/zinc superoxide dismutase, copper/zinc-superoxide dismutase, CpSOD, CtSOD, Cu, Zn SOD, Cu, Zn-superoxide dismutase, Cu, ZnSOD, Cu,Zn superoxide dismutase, Cu,Zn-SOD, Cu,Zn-superoxide dismutase, Cu,ZnSOD, Cu-Zn SOD, Cu-Zn superoxide dismutase, Cu/Zn SOD, Cu/Zn superoxide dismutase, Cu/Zn superoxide dismutase 1, Cu/Zn-SOD, Cu/Zn-superoxide dismutase, cuprein, CuZn superoxide dismutase, CuZn superoxide dismutase 1, CuZn-SOD, CuZn-superoxide dismutase, CuZnSOD, cytMnSOD, cytocuprein, cytosolic manganese superoxide dismutase, dismutase, superoxide, EC-SOD, ECSOD, erythrocuprein, extracellular CuZnSOD, extracellular superoxide dismutase, Fe-SOD, Fe-SOD_ASAC, Fe-superoxide dismutase, Fe-type SOD, Fe/Mn-type SOD, Fe/MnSOD, ferrisuperoxide dismutase, FeSOD, GTNG_2884, hemocuprein, hepatocuprein, intracellular Cu-Zn superoxide dismutase, iron SOD, iron superoxide dismutase, iron-containing superoxide dismutase, iron-dependent superoxide dismutase, iron-superoxide dismutase, KmSod1p, manganese superoxide dismutase, manganese-containing superoxide dismutase, mitMn-SOD, mitochondrial manganese superoxide dismutase, mMnSOD, Mn-containing superoxide dismutase, Mn-SOD, Mn-type SOD, Mn/Fe superoxide dismutase, MnSOD, MnSOD-2, MnSOD-3, MnSOD1, MnSOD47, More, mtMnSOD, mtSOD, nectarin I, neelaredoxin, Nlr, PASOD, perMn-SOD, SOD, SOD 1, SOD I, SOD-1, SOD-2, SOD-3, SOD-4, SOD1, SOD2, SOD3, SODA, SodB, SODB1, SODB2, SodC, SODF, SODII, SODIII, SODIV, SODS, SSO0316, superoxidase dismutase, superoxide dismutase, superoxide dismutase 1, superoxide dismutase I, superoxide dismutase II, superoxide dismutase [Cu-Zn]
BRENDA pathways: non-pathway related
MetaCyc pathways: ethene biosynthesis III (microbes); reactive oxygen species degradation; superoxide radicals degradation
Protein:
- Bos taurus, Pisum sativum, Bacteroides thetaiotaomicron, Ginkgo biloba, Gordonia bronchialis, Halobacterium salinarum, Homo sapiens, Leptolyngbya boryana, Methanobacterium bryantii, Mus musculus, Mycolicibacterium phlei, Nocardia asteroides, Rattus norvegicus, Saccharomyces cerevisiae, Synechococcus elongatus PCC 7942 = FACHB-805, Zea mays, Caulobacter vibrioides CB15, Photobacterium leiognathi, Pseudomonas putida, Klebsiella aerogenes, Klebsiella aerogenes IFO 3317, Bacillus subtilis, Escherichia coli, Triticum aestivum, Terrimonas ferruginea, Spinacia oleracea, Escherichia coli B / ATCC 11303, Nocardia asteroides GUH-2, Leishmania tropica, Trypanosoma brucei, Trypanosoma cruzi, Thermus thermophilus HB8 / ATCC 27634 / DSM 579, Saccharolobus solfataricus Gtheta, Sinorhizobium meliloti Rm5000, Vigna unguiculata, Macrobrachium nipponense, Deinococcus radiophilus, Thermomyces lanuginosus, Thermomyces lanuginosus P134, Cereibacter sphaeroides, Thermosynechococcus vestitus, Radix lethospermi, Solanum lycopersicum, Psidium guajava, Marinomonas sp., Marinomonas sp. NJ522, Burkholderia cenocepacia, Burkholderia cenocepacia K56-2, Pinus mugo, Pseudomonas aeruginosa, Saccharolobus solfataricus, Saccharolobus solfataricus MT-4 / DSM 5833, Sulfolobus acidocaldarius, Sulfolobus acidocaldarius DSM 639, Deinococcus radiodurans, Oryctolagus cuniculus, Rhodothermus sp., Rhodothermus sp. XMH10, Canis lupus familiaris, Methylobacillus sp., Methylobacillus sp. SK1 / DSM 8269, Aspergillus niger, Aspergillus niger 26, Amphiprora kufferathii, Pibocella sp., Pibocella sp. MH3, Sulfitobacter sp., Sulfitobacter sp. MH1, Caenorhabditis elegans, Allium sativum, Kluyveromyces marxianus, Kluyveromyces marxianus NBIMCC 1984, Thermochaetoides thermophila, Thermochaetoides thermophila CT2, Curcuma longa, Pseudoalteromonas haloplanktis, Panax ginseng, Sus scrofa, Gallus gallus, Thermus thermophilus, Thermus thermophilus HB27 / ATCC BAA-163 / DSM 7039, Streptococcus mutans, Streptococcus mutans UA159, Clostridioides difficile, no activity in Giardia intestinalis, Stemona tuberosa, Ignicoccus hospitalis, Phanerodontia chrysosporium, Glycine max, Gypsophila oblanceolata, Nicotiana benthamiana, Nicotiana tabacum, Pleurotus ostreatus, Populus trichocarpa, Raphanus sativus var. raphanistroides, Aeropyrum pernix, Mus musculus C57BL/6J, Apostichopus japonicus, Avicennia marina, Bruguiera gymnorhiza, Cliona celata, Conticribra weissflogii, Crassostrea gigas, Cylindrotheca closterium, Debaryomyces hansenii, Gadus morhua, Haliotis discus discus, Lampanyctus crocodilus, Minutocellus polymorphus, Nodularia sp. (in: Bacteria), Penaeus vannamei, Photobacterium sepia, Pinctada fucata, Porphyridium purpureum, Prionace glauca, Schwanniomyces vanrijiae var. vanrijiae, Schwanniomyces vanrijiae var. vanrijiae 020, Sonneratia alba, Tetraselmis gracilis, Tetraselmis subcordiformis, Ulva linza, Xiphias gladius, Piper betle, Jatropha curcas [Keele 1971, Sawada 1972, Beyer 1991, Cass 1985, Bannister 1984, Flohe 1984, Geller 1984, Kim 1991, Munkres 1990, Sanchez-Moreno 1989b, Rigo 1977, Asada 1973, Slykhouse 1976, Beaman 1983, Le Trant 1983, Sato 1978, Cannio 2000, Santos 1999, Munoz 2003, Yao 2004, Yun 2004, Li 2005a, Kho 2004, Kerfeld 2003, Haddad 2005]
- further papers [Kumar 2004, Sivaprakasam 2004, Klebanov 2005, Zheng 2006, Goldstein 2006, Keith 2007, Miszalski 2005, Iiyama 2007, Gogliettino 2004, Dello Russo 1997, Knapp 1999, Ursby 1999, Deitrich 2007, Secondo 2008, Abreu 2008, Park 2008, Donate 2008, Broeyer 2008, Trubiani 2007, Hodyc 2007, Lai 2008, Braesen 2007, Gao 2008, Wang 2008, Kawakami 2007]
- further papers [Seo 2007, Dolashki 2008, Hünken 2008, Trinh 2008, Zhan 2009, Sfaxi 2009, Yao 2009, Nedeva 2009, Ghosh 2009, Rumfeldt 2009, Mateo 2008, Guo 2008, Kochhar 2008, Merlino 2008, Li 2010a, Wu 2010, Wawrzykowski 2011, Liu 2011, Barnese 2010, Isarankura-Na-Ayudhya 2010, De Vendittis 2010, Li 2014, Testa 2011, Niyomploy 2013, Pinto 2015]
- further papers [Oeztuerk 1999, Wang 2016a, Smolik 2014, Lukas 2014, Li 2017, Call 2017, Zeinali 2015, Liu 2015, Zhang 2015, Ramasarma 2015, Soares 2016]
- 180 female Hanover Wistar rats; Rattus norvegicus [Smyth 2007]
- 2 isoenzymes I and II; Streptococcus mutans [Vance 1972]
- 3 isozymes; Metarhizium anisopliae [Tolfo Bittencourt 2004]
- 3 isozymes: Mn-SOD, Cu,Zn-SOD I and II; Ascaris suum [Sanchez-Moreno 1989a]
- 4 isozymes: SOD-I, SOD-II, SOD-III, SOD-IV; Pinus sylvestris [Wingsle 1991]
- 5 isozymes: SOD-II, SOD-III, SOD-IV, and SOD-V are Cu,Zn-SODs, SOD-I is a Mn-SOD; Arachis hypogaea [Sulochana 1990]
- A-101, A-217, A-364; Flavobacterium sp. [Sanchez-Moreno 1989b]
- ATCC 31317; Curtobacterium oceanosedimentum [Sanchez-Moreno 1989b]
- CCM 2833; Halomonas halmophila CCM 2833 [Sanchez-Moreno 1989b]
- CCM 2867; Empedobacter brevis, Empedobacter brevis CCM 2867 [Sanchez-Moreno 1989b]
- CCM 2873; Myroides odoratus, Myroides odoratus CCM 2873 [Sanchez-Moreno 1989b]
- Cu,Zn superoxide dismutase, expressed in Escherichia coli; Caulobacter vibrioides [De Domenico 2006]
- Cu,Zn-SOD; Photobacterium leiognathi CuZn-SOD, Saccharomyces cerevisiae, Saccharomyces cerevisiae CuZn-SOD, Caulobacter vibrioides, Caulobacter vibrioides CuZn-SOD, Paracoccus denitrificans, Paracoccus denitrificans CuZn-SOD, Photobacterium leiognathi, Bos taurus, Bos taurus CuZn-SOD, Homo sapiens, Homo sapiens CuZn-SOD, Brassica oleracea CuZn-SOD, Dirofilaria immitis, Dirofilaria immitis CuZn-SOD, Drosophila melanogaster, Drosophila melanogaster CuZn-SOD, Rattus norvegicus CuZn-SOD, Rattus norvegicus, Lens culinaris, Lens culinaris CuZn-SOD, Neurospora crassa, Neurospora crassa CuZn-SOD, Marchantia paleacea CuZn-SOD, Gallus gallus, Gallus gallus CuZn-SOD, Anas platyrhynchos domestica CuZn-SOD, Canis lupus familiaris, Canis lupus familiaris CuZn-SOD, Aspergillus flavus, Aspergillus flavus CuZn-SOD, Aspergillus nidulans, Aspergillus nidulans CuZn-SOD, Aspergillus niger, Aspergillus niger CuZn-SOD, Aspergillus terreus, Aspergillus terreus CuZn-SOD [Redford 1990, Frigerio 1989, Beyer 1991, Cass 1985, Bannister 1984, Flohe 1984, Walker 1991, Callahan 1991, Lee 1981a, Parge 1986, Rigo 1975, Morpurgo 1976, Fee 1973, Jabusch 1980, Briggs 1978, Marklund 1984, Asayama 1985, Hoshino 1985, Goscin 1972, Federico 1985, Vignais 1982, Rotilio 1972, Misra 1972, Henry 1980, Weser 1972]

References:
[Keele 1971] Keele, B.B.; McCord, J.M.; Fridovich, I. Further characterization of bovine superoxide dismutase and its isolation from bovine heart (1971), J. Biol. Chem., 246, 2875-2880.
[Vance 1972] Vance, P.G.; Keele, B.B.; Rajagopalan, K.V. Superoxide dismutase from Streptococcus mutans. Isolation and characterization of two forms of the enzyme (1972), J. Biol. Chem., 247, 4782-4786.
[Sawada 1972] Sawada, Y.; Ohyama, T.; Yamazaki, I. Preparation and physicochemical properties of green pea superoxide dismutase (1972), Biochim. Biophys. Acta, 268, 305-312.
[Redford 1990] Redford, S.M.; McRee, D.E.; Getzoff, E.D.; Steinman, H.M.; Tainer, J.A. Crystallographic characterization of a Cu,Zn superoxide dismutase from Photobacterium leiognathi (1990), J. Mol. Biol., 212, 449-451.
[Frigerio 1989] Frigerio, F.; Falconi, M.; Gatti, G.; Bolognesi, M.; Desideri, A.; Marmocchi, F.; Rotilio, G. Crystallographic characterization and three-dimensional model of yeast Cu,Zn superoxide dismutase (1989), Biochem. Biophys. Res. Commun., 160, 677-681.
[Beyer 1991] Beyer, W.; Imlay, J.; Fridovich, I. SODs: varieties and distributions. X-ray crystallography of Mn-SODs and Fe-SODs (1991), Prog. Nucleic Acid Res. Mol. Biol., 40, 221-253.
[Cass 1985] Cass, A.E.G. Superoxide dismutases (1985), Top. Mol. Struct. Biol., 6, 121-156.
[Bannister 1984] Bannister, J.V.; Bannister, W.H. Isolation and characterization of superoxide dismutase (1984), Methods Enzymol., 105, 88-93.
[Flohe 1984] Flohe, L.; Ítting, F. Superoxide dismutase assays (1984), Methods Enzymol., 105, 93-104.
[Geller 1984] Geller, B.L.; Winge, D.R. Subcellular distribution of superoxide dismutases in rat liver (1984), Methods Enzymol., 105, 105-121.
[Kim 1991] Kim, S.W.; Lee, S.O.; Lee, T.H. Purification and characterization of superoxide dismutase from Aerobacter aerogenes (1991), Agric. Biol. Chem., 55, 101-108.
[Sulochana 1990] Sulochana, K.N.; Venkaiah, B. Purification of isozymes of superoxide dismutase from groundnut (Arachis hypogea) seedlings (1990), Biochem. Int., 22, 133-140.
[Walker 1991] Walker, J.L.; McLellan, K.M.; Robinson, D.S. Isolation and purification of superoxide dismutase purified from brussels sprouts (Brassica oleracea L. var. bullata sub var. gemmifera) (1991), Food Chem., 41, 1-9.
[Sanchez-Moreno 1989a] Sanchez-Moreno, M.; Garcia-Ruiz, M.A.; Sanchez-Navas, A.; Monteoliva, M. Physico-chemical characteristics of superoxide dismutase in Ascaris suum (1989), Comp. Biochem. Physiol. B, 92, 737-740.
[Wingsle 1991] Wingsle, G.; Gardeström, P.; Hällgren, J.E.; Karpinski, S. Isolation, purification, and subcellular localization of isozymes of superoxide dismutase from scots pine (Pinus sylvestris L.) needles (1991), Plant Physiol., 95, 21-28.
[Callahan 1991] Callahan, H.L.; Crouch, R.K.; James, E.R. Dirofilaria immitis superoxide dismutase: purification and characterization (1991), Mol. Biochem. Parasitol., 49, 245-252.
[Munkres 1990] Munkres, K.D. Purification of exocellular superoxide dismutases (1990), Methods Enzymol., 186, 249-260.
[Lee 1981a] Lee, Y.M.; Misra, H.P.; Ayala, F.J. Superoxide dismutase in Drosophila melanogaster: biochemical and structural characterization of allozyme variants (1981), Proc. Natl. Acad. Sci. USA, 78, 7052-7055.
[Sanchez-Moreno 1989b] Sanchez-Moreno, M.; Monteoliva-Sanchez, M.; Ramoz-Cormenzana, A.; Monteoliva, M. Superoxide dismutase in strains of the genus Flavobacterium: isolation and characterization (1989), Arch. Microbiol., 152, 407-410.
[Parge 1986] Parge, H.E.; Getzoff, E.D.; Scandella, C.S.; Hallewell, R.A.; Tainer, J.A. Crystallographic characterization of recombinant human CuZn superoxide dismutase (1986), J. Biol. Chem., 261, 16215-16218.
[Rigo 1975] Rigo, A.; Viglino, P.; Rotilio, G. Kinetic study of o2-dismutation by bovine superoxide dismutase. Evidence for saturation of the catalytic sites by O-2 (1975), Biochem. Biophys. Res. Commun., 63, 1013-1018.
[Rigo 1977] Rigo, A.; Terenzi, M.; Viglino, P.; Calabrese, L.; Cocco, D.; Rotilio, G. The binding of copper ions to copper-free bovine superoxide dismutase. Properties of the protein recombined with increasing amounts of copper ions (1977), Biochem. J., 161, 31-35.
[Morpurgo 1976] Morpurgo, L.; Mavelli, I.; Calabrese, L.; Agro, A.F.; Rotilio, G. A ferrocyanide charge-transfer complex of bovine superoxide dismutase. Relevance of the zinc imidazolate bond to the redox properties of the enzyme (1976), Biochem. Biophys. Res. Commun., 70, 607-614.
[Fee 1973] Fee, J.A.; DeCorleto, P.E. Observations on the oxidation-reduction properties of bovine erythrocyte superoxide dismutase (1973), Biochemistry, 12, 4893-4899.
[Jabusch 1980] Jabusch, J.R.; Farb, D.I.; Kerschensteiner, D.A.; Deutsch, H.F. Some sulfhydryl properties and primary structure of human erythrocyte superoxide dismutase (1980), Biochemistry, 19, 2310-2316.
[Briggs 1978] Briggs, R.G.; Fee, J.A. Further characterization of human erythrocyte superoxide dismutase (1978), Biochim. Biophys. Acta, 537, 86-99.
[Marklund 1984] Marklund, S.L. Properties of extracellular superoxide dismutase from human lung (1984), Biochem. J., 220, 269-272.
[Asayama 1985] Asayama, K.; Burr, I.M. Rat superoxide dismutases. Purification, labeling, immunoassay, and tissue concentration (1985), J. Biol. Chem., 260, 2212-2217.
[Hoshino 1985] Hoshino, T.; Ohta, Y.; Ishiguro, I. The effect of sulfhydryl compounds on the catalytic activity of Cu, Zn-superoxide dismutase purified from rat liver (1985), Experientia, 41, 1416-1419.
[Goscin 1972] Goscin, S.A.; Fridovich, I. The purification and properties of superoxide dismutase from Saccharomyces cerevisiae (1972), Biochim. Biophys. Acta, 289, 276-283.
[Asada 1973] Asada, K.; Urano, M.; Takahashi, M. Subcellular location of superoxide dismutase in spinach leaves and preparation and properties of crystalline spinach superoxide dismutase (1973), Eur. J. Biochem., 36, 257-266.
[Slykhouse 1976] Slykhouse, T.O.; Fee, J.A. Physical and chemical studies on bacterial superoxide dismutases. Purification and some anion binding properties of the iron-containing protein of Escherichia coli B (1976), J. Biol. Chem., 251, 5472-5477.
[Federico 1985] Federico, R.; Medda, R.; Floris, G. Superoxide dismutase from Lens esculenta (1985), Plant Physiol., 78, 357-358.
[Vignais 1982] Vignais, P.M.; Terech, A.; Meyer, C.M.; Henry, M.F. Isolation and characterization of a protein with cyanide-sensitive superoxide dismutase activity from the prokaryote, Paracoccus denitrificans (1982), Biochim. Biophys. Acta, 701, 305-317.
[Rotilio 1972] Rotilio, G.; Calabrese, L.; Bossa, F.; Barra, D.; Agro, A.F.; Mondovi, B. Properties of the apoprotein and role of copper and zinc in protein conformation and enzyme activity of bovine superoxide dismutase (1972), Biochemistry, 11, 2182-2187.
[Misra 1972] Misra, H.P.; Fridovich, I. The purification and properties of superoxide dismutase from Neurospora crassa (1972), J. Biol. Chem., 247, 3410-3414.
[Henry 1980] Henry, L.E.A.; Cammack, R.; Schwitzguebel, J.P.; Palmer, J.M.; Hall, D.O. Intracellular localization, isolation and characterization of two distinct varieties of superoxide dismutase from Neurospora crassa (1980), Biochem. J., 187, 321-328.
[Weser 1972] Weser, U.; Prinz, R.; Schallies, A.; Fretzdorff, A.; Krauss, P.; Voelter, W.; Voetsch, W. Microbial and hepatic cuprein (superoxide dismutase). Isolation and characterisation of cuprein (superoxide dismutase) from Saccharomyces cerevisiae and bovine liver (1972), Hoppe-Seyler's Z. Physiol. Chem., 353, 1821-1831.
[Beaman 1983] Beaman, B.L.; Scates, S.M.; Moring, S.E.; Deem, R.; Misra, H.P. Purification and properties of a unique superoxide dismutase from Nocardia asteroides (1983), J. Biol. Chem., 258, 91-96.
[Le Trant 1983] Le Trant, N.; Meshnick, S.R.; Kitchener, K.; Eaton, J.W.; Cerami, A. Iron-containing superoxide dismutase from Crithidia fasciculata. Purification, characterization, and similarity to Leishmanial and trypanosomal enzymes (1983), J. Biol. Chem., 258, 125-130.
[Sato 1978] Sato, S.; Nakazawa, K. Purification and properties of superoxide dismutase from Thermus thermophilus HB8 (1978), J. Biochem., 83, 1165-1171.
[Cannio 2000] Cannio, R.; D'Angelo, A.; Rossi, M.; Bartolucci, S. A superoxide dismutase from the archaeon Sulfolobus solfataricus is an extracellular enzyme and prevents the deactivation by superoxide of cell-bound proteins (2000), Eur. J. Biochem., 267, 235-243.
[Santos 1999] Santos, R.; Bocquet, S.; Puppo, A.; Touati, D. Characterization of an atypical superoxide dismutase from Sinorhizobium meliloti (1999), J. Bacteriol., 181, 4509-4516.
[Munoz 2003] Munoz, I.G.; Moran, J.F.; Becana, M.; Montoya, G. Crystallization and preliminary X-ray diffraction studies of the eukaryotic iron superoxide dismutase (FeSOD) from Vigna unguiculata (2003), Acta Crystallogr. Sect. D, 59, 1070-1072.
[Yao 2004] Yao, C.L.; Wang, A.L.; Wang, W.N.; Sun, R.Y. Purification and partial characterization of Mn superoxide dismutase from muscle tissue of the shrimp Macrobrachium nipponense (2004), Aquaculture, 241, 621-631.
[Yun 2004] Yun, Y.S.; Lee, Y.N. Purification and some properties of superoxide dismutase from Deinococcus radiophilus, the UV-resistant bacterium (2004), Extremophiles, 8, 237-242.
[Li 2005a] Li, D.C.; Gao, J.; Li, Y.L.; Lu, J. A thermostable manganese-containing superoxide dismutase from the thermophilic fungus Thermomyces lanuginosus (2005), Extremophiles, 9, 1-6.
[Kho 2004] Kho, D.H.; Yoo, S.B.; Kim, J.S.; Kim, E.J.; Lee, J.K. Characterization of Cu- and Zn-containing superoxide dismutase of Rhodobacter sphaeroides (2004), FEMS Microbiol. Lett., 234, 261-267.
[Kerfeld 2003] Kerfeld, C.A.; Yoshida, S.; Tran, K.T.; Yeates, T.O.; Cascio, D.; Bottin, H.; Berthomieu, C.; Sugiura, M.; Boussac, A. The 1.6 ANG resolution structure of Fe-superoxide dismutase from the thermophilic cyanobacterium Thermosynechococcus elongatus (2003), J. Biol. Inorg. Chem., 8, 707-714.
[Haddad 2005] Haddad, N.I.; Yuan, Q. Purification and some properties of Cu,Zn superoxide dismutase from Radix lethospermi seed, kind of Chinese traditional medicine (2005), J. Chromatogr. B, 818, 123-131.
[Kumar 2004] Kumar, S.; Dhillon, S.; Singh, D.; Singh, R. Partial purification and characterization of superoxide dismutase from tomato (Lycopersion esculentum) fruit (2004), J. Food Sci. Nutr., 9, 283-288.
[Sivaprakasam 2004] Sivaprakasam, G.; Singh, D.; Dhillon, S.; Malhotra, S.P.; Ahlawat, T.R.; Singh, R. Purification and characterization of superoxide dismutase from guava (Psidium guajava L.) (2004), Physiol. Mol. Biol. Plants, 10, 59-64.
[Tolfo Bittencourt 2004] Tolfo Bittencourt, S.E.; Amaral de Castro, L.; Estrazulas Farias, S.; Nair Bao, S.; Schrank, A.; Henning Vainstein, M. Purification and ultrastructural localization of a copper-zinc superoxide dismutase (CuZnSOD) from the entomopathogenic and acaricide fungus Metarhizium anisopliae (2004), Res. Microbiol., 155, 681-687.
[Klebanov 2005] Klebanov, G.I.; Poltanov, E.A.; Chichuk, T.V.; Osipov, A.N.; Vladimirov, Y.A. Changes in superoxide dismutase activity and peroxynitrite content in rat peritoneal macrophages exposed to He-Ne laser radiation (2005), Biochemistry (Moscow), 70, 1335-1340.
[De Domenico 2006] De Domenico, I.; Lania, A.; Bonaccorsi di Patti, M.C.; Battistoni, A.; Musci, G.; Desideri, A. Purification and characterization of recombinant Caulobacter crescentus Cu,Zn superoxide dismutase (2006), Biochim. Biophys. Acta, 1764, 105-109.
[Zheng 2006] Zheng, Z.; Jiang, Y.H.; Miao, J.L.; Wang, Q.F.; Zhang, B.T.; Li, G.Y. Purification and characterization of a cold-active iron superoxide dismutase from a ssychrophilic bacterium, Marinomonas sp. NJ522 (2006), Biotechnol. Lett., 28, 85-88.
[Goldstein 2006] Goldstein, S.; Fridovich, I.; Czapski, G. Kinetic properties of Cu,Zn-superoxide dismutase as a function of metal content-order restored (2006), Free Radic. Biol. Med., 41, 937-941.
[Keith 2007] Keith, K.E.; Valvano, M.A. Characterization of SodC, a periplasmic superoxide dismutase from Burkholderia cenocepacia (2007), Infect. Immun., 75, 2451-2460.
[Miszalski 2005] Miszalski, Z.; Libik, M.; Surowka, E.; Niewiadomska, E. Cu/Zn superoxide dismutase and catalase activities in Pinus mugo needles growing at elevated stands in the mountains, and their photochemical efficiency of PSII (2005), J. Plant Physiol., 162, 895-902.
[Iiyama 2007] Iiyama, K.; Chieda, Y.; Lee, J.M.; Kusakabe, T.; Yasunaga-Aoki, C.; Shimizu, S. Effect of superoxide dismutase gene inactivation on virulence of Pseudomonas aeruginosa PAO1 toward the silkworm, Bombyx mori (2007), Appl. Environ. Microbiol., 73, 1569-1575.
[Gogliettino 2004] Gogliettino, M.A.; Tanfani, F.; Scire, A.; Ursby, T.; Adinolfi, B.S.; Cacciamani, T.; De Vendittis, E. The role of Tyr41 and His155 in the functional properties of superoxide dismutase from the archaeon Sulfolobus solfataricus (2004), Biochemistry, 43, 2199-2208.
[Dello Russo 1997] Dello Russo, A.; Rullo, R.; Nitti, G.; Masullo, M.; Bocchini, V. Iron superoxide dismutase from the archaeon Sulfolobus solfataricus: average hydrophobicity and amino acid weight are involved in the adaptation of proteins to extreme environments (1997), Biochim. Biophys. Acta, 1343, 23-30.
[Knapp 1999] Knapp, S.; Kardinahl, S.; Hellgren, N.; Tibbelin, G.; Schäfer, G.; Ladenstein, R. Refined crystal structure of a superoxide dismutase from the hyperthermophilic archaeon Sulfolobus acidocaldarius at 2.2 A resolution. (1999), J. Mol. Biol., 285, 689-702.
[Ursby 1999] Ursby, T.; Adinolfi, B.S.; Al-Karadaghi, S.; De Vendittis, E.; Bocchini, V. Iron superoxide dismutase from the archaeon Sulfolobus solfataricus: analysis of structure and thermostability (1999), J. Mol. Biol., 286, 189-205.
[Deitrich 2007] Deitrich, C.L.; Raab, A.; Pioselli, B.; Thomas-Oates, J.E.; Feldmann, J. Chemical preparation of an isotopically enriched superoxide dismutase and its characterization as a standard for species-specific isotope dilution analysis (2007), Anal. Chem., 79, 8381-8390.
[Secondo 2008] Secondo, A.; De Mizio, M.; Zirpoli, L.; Santillo, M.; Mondola, P. The Cu-Zn superoxide dismutase (SOD1) inhibits ERK phosphorylation by muscarinic receptor modulation in rat pituitary GH3 cells (2008), Biochem. Biophys. Res. Commun., 376, 143-147.
[Abreu 2008] Abreu, I.A.; Hearn, A.; An, H.; Nick, H.S.; Silverman, D.N.; Cabelli, D.E. The kinetic mechanism of manganese-containing superoxide dismutase from Deinococcus radiodurans: a specialized enzyme for the elimination of high superoxide concentrations (2008), Biochemistry, 47, 2350-2356.
[Park 2008] Park, K.H.; Vincent, I. Presymptomatic biochemical changes in hindlimb muscle of G93A human Cu/Zn superoxide dismutase 1 transgenic mouse model of amyotrophic lateral sclerosis (2008), Biochim. Biophys. Acta, 1782, 462-468.
[Donate 2008] Donate, F.; Juarez, J.C.; Burnett, M.E.; Manuia, M.M.; Guan, X.; Shaw, D.E.; Smith, E.L.; Timucin, C.; Braunstein, M.J.; Batuman, O.A.; Mazar, A.P. Identification of biomarkers for the antiangiogenic and antitumour activity of the superoxide dismutase 1 (SOD1) inhibitor tetrathiomolybdate (ATN-224) (2008), Br. J. Cancer, 98, 776-783.
[Broeyer 2008] Broeyer, F.J.; van Aken, B.E.; Suzuki, J.; Kemme, M.J.; Schoemaker, H.C.; Cohen, A.F.; Mizushima, Y.; Burggraaf, J. The pharmacokinetics and effects of a long-acting preparation of superoxide dismutase (PC-SOD) in man (2008), Br. J. Clin. Pharmacol., 65, 22-29.
[Trubiani 2007] Trubiani, G.; Al Chawaf, A.; Belsham, D.D.; Barsyte-Lovejoy, D.; Lovejoy, D.A. Teneurin carboxy (C)-terminal associated peptide-1 inhibits alkalosis-associated necrotic neuronal death by stimulating superoxide dismutase and catalase activity in immortalized mouse hypothalamic cells (2007), Brain Res., 1176, 27-36.
[Hodyc 2007] Hodyc, D.; Snorek, M.; Brtnicky, T.; Herget, J. Superoxide dismutase mimetic tempol inhibits hypoxic pulmonary vasoconstriction in rats independently of nitric oxide production (2007), Exp. Physiol., 92, 945-951.
[Smyth 2007] Smyth, R.; Munday, M.R.; York, M.J.; Clarke, C.J.; Dare, T.; Turton, J.A. Comprehensive characterization of serum clinical chemistry parameters and the identification of urinary superoxide dismutase in a carbon tetrachloride-induced model of hepatic fibrosis in the female Hanover Wistar rat (2007), Int. J. Exp. Pathol., 88, 361-376.
[Lai 2008] Lai, L.S.; Chang, P.C.; Chang, C.T. Isolation and characterization of superoxide dismutase from wheat seedlings (2008), J. Agric. Food Chem., 56, 8121-8129.
[Braesen 2007] Braesen, J.H.; Leppaenen, O.; Inkala, M.; Heikura, T.; Levin, M.; Ahrens, F.; Rutanen, J.; Pietsch, H.; Bergqvist, D.; Levonen, A.L.; Basu, S.; Zeller, T.; Kloeppel, G.; Laukkanen, M.O.; Ylae-Herttuala, S. Extracellular superoxide dismutase accelerates endothelial recovery and inhibits in-stent restenosis in stented atherosclerotic Watanabe heritable hyperlipidemic rabbit aorta (2007), J. Am. Coll. Cardiol., 50, 2249-2253.
[Gao 2008] Gao, F.; Koenitzer, J.R.; Tobolewski, J.M.; Jiang, D.; Liang, J.; Noble, P.W.; Oury, T.D. Extracellular superoxide dismutase inhibits inflammation by preventing oxidative fragmentation of hyaluronan (2008), J. Biol. Chem., 283, 6058-6066.
[Wang 2008] Wang, X.; Yang, H.; Ruan, L.; Liu, X.; Li, F.; Xu, X. Cloning and characterization of a thermostable superoxide dismutase from the thermophilic bacterium Rhodothermus sp. XMH10 (2008), J. Ind. Microbiol. Biotechnol., 35, 133-139.
[Kawakami 2007] Kawakami, E.; Hirano, T.; Hori, T.; Tsutsui, T. Testicular superoxide dismutase activity, heat shock protein 70 concentration and blood plasma inhibin-alpha concentration of dogs with a Sertoli cell tumor in a unilateral cryptorchid testis (2007), J. Vet. Med. Sci., 69, 1259-1262.
[Seo 2007] Seo, S.N.; Lee, J.H.; Kim, Y.M. Characterization of an iron- and manganese-containing superoxide dismutase from Methylobacillus sp. strain SK1 DSM 8269 (2007), Mol. Cells, 23, 370-378.
[Dolashki 2008] Dolashki, A.; Abrashev, R.; Stevanovic, S.; Stefanova, L.; Ali, S.A.; Velkova, L.; Hristova, R.; Angelova, M.; Voelter, W.; Devreese, B.; Van Beeumen, J.; Dolashka-Angelova, P. Biochemical properties of Cu/Zn-superoxide dismutase from fungal strain Aspergillus niger 26 (2008), Spectrochim. Acta A. Mol. Biomol. Spectrosc., 71, 975-983.
[Hünken 2008] Hünken, M.; Harder, J.; Kirst, G.O. Epiphytic bacteria on the Antarctic ice diatom Amphiprora kufferathii Manguin cleave hydrogen peroxide produced during algal photosynthesis (2008), Plant Biol., 10, 519-526.
[Trinh 2008] Trinh, C.H.; Hunter, T.; Stewart, E.E.; Phillips, S.E.; Hunter, G.J. Purification, crystallization and X-ray structures of the two manganese superoxide dismutases from Caenorhabditis elegans (2008), Acta Crystallogr. Sect. F, 64, 1110-1114.
[Zhan 2009] Zhan, Z.J.; Zhou, Z.G.; Shan, W.G. Preparation and characterization of Cu,Zn-superoxide dismutase covalently modified by polyunsaturated fatty acids (2009), Biochemistry (Moscow), 74, 1266-1269.
[Sfaxi 2009] Sfaxi, I.H.; Ferraro, D.; Fasano, E.; Pani, G.; Limam, F.; Marzouki, M.N. Inhibitory effects of a manganese superoxide dismutase isolated from garlic (Allium sativum L.) on in vitro tumoral cell growth (2009), Biotechnol. Prog., 25, 257-264.
[Yao 2009] Yao, D.; Li, H.; Gou, Y.; Zhang, H.; Vlessidis, A.G.; Zhou, H.; Evmiridis, N.P.; Liu, Z. Betulinic acid-mediated inhibitory effect on hepatitis B virus by suppression of manganese superoxide dismutase expression (2009), FEBS J., 276, 2599-2614.
[Nedeva 2009] Nedeva, T.; Dolashka-Angelova, P.; Moshtanska, V.; Voelter, W.; Petrova, V.; Kujumdzieva, A. Purification and partial characterization of Cu/Zn superoxide dismutase from Kluyveromyces marxianus yeast (2009), J. Chromatogr. B, 877, 3529-3536.
[Ghosh 2009] Ghosh, K.; Tyagi, N.; Kumar, P.; Singh, U.P.; Goel, N. Stabilization of Mn(II) and Mn(III) in mononuclear complexes derived from tridentate ligands with N(2)O donors: Synthesis, crystal structure, superoxide dismutase activity and DNA interaction studies (2009), J. Inorg. Biochem., 104, 9-18.
[Rumfeldt 2009] Rumfeldt, J.A.; Lepock, J.R.; Meiering, E.M. Unfolding and folding kinetics of amyotrophic lateral sclerosis-associated mutant Cu,Zn superoxide dismutases (2009), J. Mol. Biol., 385, 278-298.
[Mateo 2008] Mateo, H.; Marin, C.; Perez-Cordon, G.; Sanchez-Moreno, M. Purification and biochemical characterization of four iron superoxide dismutases in Trypanosoma cruzi (2008), Mem. Inst. Oswaldo Cruz, 103, 271-276.
[Guo 2008] Guo, F.X.; Shi-Jin, E.; Liu, S.A.; Chen, J.; Li, D.C. Purification and characterization of a thermostable MnSOD from the thermophilic fungus Chaetomium thermophilum (2008), Mycologia, 100, 375-380.
[Kochhar 2008] Kochhar, S.; Kochhar, V.K. Identification and characterization of a super-stable Cu-Zn SOD from leaves of turmeric (Curcuma longa L.) (2008), Planta, 228, 307-318.
[Merlino 2008] Merlino, A.; Russo Krauss, I.; Castellano, I.; De Vendittis, E.; Vergara, A.; Sica, F. Crystallization and preliminary X-ray diffraction studies of a psychrophilic iron superoxide dismutase from Pseudoalteromonas haloplanktis (2008), Protein Pept. Lett., 15, 415-418.
[Li 2010a] Li, H.Y.; Zhao, Y.; Cao, Y.; Wang, W.N.; Zhao, D.Q. Purification and characterization of a superoxide dismutase from Panax ginseng (2010), Biomed. Chromatogr., 24, 1203-1207.
[Wu 2010] Wu, J.R.; Lin, Y.; Zheng, Z.Y.; Lin, C.C.; Zhan, X.B.; Shen, Y.Q. Improvement of the CuZn-superoxide dismutase enzyme activity and stability as a therapeutic agent by modification with polysialic acids (2010), Biotechnol. Lett., 32, 1939-1945.
[Wawrzykowski 2011] Wawrzykowski, J.; Kankofer, M. Changes in activity during storage and characteristics of superoxide dismutase from hen eggs (Gallus gallus domesticus) (2011), Eur. Food Res. Technol., 232, 479-484.
[Liu 2011] Liu, J.; Yin, M.; Zhu, H.; Lu, J.; Cui, Z. Purification and characterization of a hyperthermostable Mn-superoxide dismutase from Thermus thermophilus HB27 (2011), Extremophiles, 15, 221-226.
[Barnese 2010] Barnese, K.; Sheng, Y.; Stich, T.A.; Gralla, E.B.; Britt, R.D.; Cabelli, D.E.; Valentine, J.S. Investigation of the highly active manganese superoxide dismutase from Saccharomyces cerevisiae (2010), J. Am. Chem. Soc., 132, 12525-12527.
[Isarankura-Na-Ayudhya 2010] Isarankura-Na-Ayudhya, C.; Yainoy, S.; Tantimongcolwat, T.; Buelow, L.; Prachayasittikul, V. Engineering of a novel chimera of superoxide dismutase and Vitreoscilla hemoglobin for rapid detoxification of reactive oxygen species (2010), J. Biosci. Bioeng., 110, 633-637.
[De Vendittis 2010] De Vendittis, A.; Amato, M.; Mickniewicz, A.; Parlato, G.; De Angelis, A.; Castellano, I.; Rullo, R.; Riccitiello, F.; Rengo, S.; Masullo, M.; De Vendittis, E. Regulation of the properties of superoxide dismutase from the dental pathogenic microorganism Streptococcus mutans by iron- and manganese-bound co-factor (2010), Mol. Biosyst., 6, 1973-1982.
[Li 2014] Li, W.; Wang, H.; Chen, Z.; Ye, Q.; Tian, Y.; Xu, X.; Huang, Z.; Li, P.; Tan, X. Probing the metal specificity mechanism of superoxide dismutase from human pathogen Clostridium difficile (2014), Chem. Commun. (Camb. ), 50, 584-586.
[Testa 2011] Testa, F.; Mastronicola, D.; Cabelli, D.E.; Bordi, E.; Pucillo, L.P.; Sarti, P.; Saraiva, L.M.; Giuffre, A.; Teixeira, M. The superoxide reductase from the early diverging eukaryote Giardia intestinalis (2011), Free Radic. Biol. Med., 51, 1567-1574.
[Niyomploy 2013] Niyomploy, P.; Boonsombat, R.; Karnchanatat, A.; Sangvanich, P. A superoxide dismutase purified from the roots from Stemona tuberosa (2013), Prep. Biochem. Biotechnol., 12, 663-679.
[Pinto 2015] Pinto, A.F.; Romao, C.V.; Pinto, L.C.; Huber, H.; Saraiva, L.M.; Todorovic, S.; Cabelli, D.; Teixeira, M. Superoxide reduction by a superoxide reductase lacking the highly conserved lysine residue (2015), J. Biol. Inorg. Chem., 20, 155-164.
[Oeztuerk 1999] Oeztuerk, R.; Bozkaya, L.; Atav, E.; Saglam, N.; Tarhan, L. Purification and characterization of superoxide dismutase from Phanerochaete chrysosporium (1999), Enzyme Microb. Technol., 25, 392-399 .
[Wang 2016a] Wang, W.; Xia, M.X.; Chen, J.; Yuan, R.; Deng, F.N.; Shen, F.F. Gene expression characteristics and regulation mechanisms of superoxide dismutase and its physiological roles in plants under stress (2016), Biochemistry (Moscow), 81, 465-480 .
[Smolik 2014] Smolik, A.C.; Bengez-Pudja, L.; Cheng, I.; Mascotti, D.P. Characterization of E. coli manganese superoxide dismutase binding to RNA and DNA (2014), Biochim. Biophys. Acta, 1844, 2251-2256 .
[Lukas 2014] Lukas, T.J.; Schiltz, G.E.; Arrat, H.; Scheidt, K.; Siddique, T. Discovery of 1,3,4-oxidiazole scaffold compounds as inhibitors of superoxide dismutase expression (2014), Bioorg. Med. Chem. Lett., 24, 1532-1537 .
[Li 2017] Li, M.; Guo, S.; Li, X.; Wang, Q.; Zhu, L.; Yin, C.; Wang, W. Engineering a highly thermostable and stress tolerant superoxide dismutase by N-terminal modification and metal incorporation (2017), Biotechnol. Bioprocess Eng., 22, 725-733 .
[Call 2017] Call, J.A.; Donet, J.; Martin, K.S.; Sharma, A.K.; Chen, X.; Zhang, J.; Cai, J.; Galarreta, C.A.; Okutsu, M.; Du, Z.; Lira, V.A.; Zhang, M.; Mehrad, B.; Annex, B.H.; Klibanov, A.L.; Bowler, R.P.; Laubach, V.E.; Peirce, S.M.; Yan, Z. Muscle-derived extracellular superoxide dismutase inhibits endothelial activation and protects against multiple organ dysfunction syndrome in mice (2017), Free Radic. Biol. Med., 113, 212-223 .
[Zeinali 2015] Zeinali, F.; Homaei, A.; Kamrani, E. Sources of marine superoxide dismutases characteristics and applications (2015), Int. J. Biol. Macromol., 79, 627-637 .
[Liu 2015] Liu, Y.C.; Lee, M.R.; Chen, C.J.; Lin, Y.C.; Ho, H.C. Purification of Cu/Zn superoxide dismutase from Piper betle leaf and its characterization in the oral cavity (2015), J. Agric. Food Chem., 63, 2225-2232 .
[Zhang 2015] Zhang, Y.; Zhao, K.T.; Fox, S.G.; Kim, J.; Kirsch, D.R.; Ferrante, R.J.; Morimoto, R.I.; Silverman, R.B. Tertiary amine pyrazolones and their salts as inhibitors of mutant superoxide dismutase 1-dependent protein aggregation for the treatment of amyotrophic lateral sclerosis (2015), J. Med. Chem., 58, 5942-5949 .
[Ramasarma 2015] Ramasarma, T.; Rao, A.V.; Devi, M.M.; Omkumar, R.V.; Bhagyashree, K.S.; Bhat, S.V. New insights of superoxide dismutase inhibition of pyrogallol autoxidation (2015), Mol. Cell. Biochem., 400, 277-285 .
[Soares 2016] Soares, A.; Oliveira, J.; Gondim, D.; Domingues, D.; Machado, O.; Jacinto, T. Assessment of stress-related enzymes in response to either exogenous salicylic acid or methyl jasmonate in Jatropha curcas L. leaves, an attractive plant to produce biofuel (2016), South Afr. J. Bot., 105, 163-168 .